D-Tagaturonate (cpd00437) in ModelSEED biochemistry

formula C6H9O7, charge -1, mass 193.0; SMILES O=C([O-])[C@@H](O)[C@H](O)[C@H](O)C(=O)CO; InChIKey IZSRJDGCGRAUAR-WDCZJNDASA-M

Synonyms: D-Tagaturonic acid; D-arabino-hex-5-ulosonate; keto-D-tagaturonate; tagaturonate

KEGG C00558; MetaCyc D-TAGATURONATE; ChEBI 17886; BiGG tagur

Formed in:
- D-Galacturonate <=> D-Tagaturonate (rxn01457, EC 5.3.1.12)
- NAD + D-Altronate <=> NADH + H+ + D-Tagaturonate (rxn01857, EC 1.1.1.58)
- NAD + L-Galactonate <=> NADH + H+ + D-Tagaturonate (rxn08575, EC 1.1.1.414)
- galacturonate <=> D-Tagaturonate (rxn15293, EC 5.3.1.12)
- 5-dehydro-L-gluconate <=> D-Tagaturonate (rxn44001)
- NAD + D-Mannonate <=> NADH + H+ + D-Tagaturonate (rxn53191)
Consumed in:
- D-Tagaturonate <=> FRUCTURONATE (rxn44602, EC 5.1.2.7)